TIGD7 (Homo sapiens): relations recorded in Comparative Toxicogenomics Database
This database curates links between chemicals and genes. Its gene-to-gene pairs are inferred by rule, often only because both genes are linked to the same chemical, so the cited papers may not show a direct effect.

TIGD7 has its expression controlled by NOG [PMID 27188386].
TIGD7 is affected by CGP 52608 [PMID 28238834]; N-Nitrosopyrrolidine [PMID 32234424]; atrazine [PMID 22378314]; bisphenol A [PMID 27685785]; disodium selenite [PMID 18175754]; dorsomorphin [PMID 27188386]; entinostat [PMID 27188386]; ethyl methanesulfonate [PMID 23649840]; formaldehyde [PMID 23649840]; mercury dibromide [PMID 26272509, 27188386]; methyl methanesulfonate [PMID 23649840]; methylmercury chloride [PMID 28001369]; phenylmercury acetate [PMID 26272509, 27188386]; propanal [PMID 26079696]; sunitinib [PMID 31533062]; trichostatin A [PMID 24935251]; valproic acid [PMID 23179753, 24935251, 25979313, 29154799].
TIGD7 is in a complex with RORA.